Pathway figure: Proposed multi‐hit pathophysiological model of mRNA vaccine‐associated myocarditis
Paper: Myocarditis After mRNA Vaccination: A Metabolic–Innate Immune Cascade Centered on Lipid Nanoparticles. Kangchan Choi, et al. Mediators Inflamm. 2026;2026(NA). PMC13247987, F1

Caption: Proposed multi‐hit pathophysiological model of mRNA vaccine‐associated myocarditis. The model integrates several key events. LNP accumulation and metabolic disruption: Intramuscularly injected LNPs distribute to the heart, where they accumulate in endothelial cells and cardiomyocytes, disrupting fatty acid metabolism and causing mitochondrial injury. DAMP signaling and inflammatory amplification): Damaged mitochondria release DAMPs, such as cardiolipin, which, along with the LNP itself, activate innate immune sensors (TLRs, NLRP3), leading to a surge in pro‐inflammatory cytokines. Amplifying factors: This cascade is modulated by host susceptibility factors, including genetics (e.g., HLA type, immune/metabolic gene polymorphisms) and hormones (e.g., testosterone), which determine the final clinical outcome. This figure illustrates the LNP‐centered pathway that is the focus of this review. It should be noted that there are additional mechanisms that might operate in parallel or predominant in some patient subsets (Table 2)
